mannosyl-oligosaccharide alpha-1,3-glucosidase
Rhea reaction RHEA:55996

Enzyme classification: EC 3.2.1.207, mannosyl-oligosaccharide alpha-1,3-glucosidase
Equation: N(4)-(alpha-D-Glc-(1->3)-alpha-D-Glc-(1->3)-alpha-D-Man-(1->2)-alpha-D-Man-(1->2)-alpha-D-Man-(1->3)-[alpha-D-Man-(1->2)-alpha-D-Man-(1->3)-[alpha-D-Man-(1->2)-alpha-D-Man-(1->6)]-alpha-D-Man-(1->6)]-beta-D-Man-(1->4)-beta-D-GlcNAc-(1->4)-beta-D-GlcNAc)-L-asparaginyl-[protein] + H2O = N(4)-(alpha-D-Glc-(1->3)-alpha-D-Man-(1->2)-alpha-D-Man-(1->2)-alpha-D-Man-(1->3)-[alpha-D-Man-(1->2)-alpha-D-Man-(1->3)-[alpha-D-Man-(1->2)-alpha-D-Man-(1->6)]-alpha-D-Man-(1->6)]-beta-D-Man-(1->4)-beta-D-GlcNAc-(1->4)-beta-D-GlcNAc)-L-asparaginyl-[protein] + beta-D-glucose
Left side:
- N(4)-(alpha-D-Glc-(1->3)-alpha-D-Glc-(1->3)-alpha-D-Man-(1->2)-alpha-D-Man-(1->2)-alpha-D-Man-(1->3)-[alpha-D-Man-(1->2)-alpha-D-Man-(1->3)-[alpha-D-Man-(1->2)-alpha-D-Man-(1->6)]-alpha-D-Man-(1->6)]-beta-D-Man-(1->4)-beta-D-GlcNAc-(1->4)-beta-D-GlcNAc)-L-asparaginyl-[protein]: GENERIC:14355; reactive part N(4)-(alpha-D-Glc-(1->3)-alpha-D-Glc-(1->3)-alpha-D-Man-(1->2)-alpha-D-Man-(1->2)-alpha-D-Man-(1->3)-[alpha-D-Man-(1->2)-alpha-D-Man-(1->3)-[alpha-D-Man-(1->2)-alpha-D-Man-(1->6)]-alpha-D-Man-(1->6)]-beta-D-Man-(1->4)-beta-D-GlcNAc-(1->4)-beta-D-GlcNAc)-L-Asn residue (CHEBI:59082)
- H2O [water]: CHEBI:15377; formula H2O, charge 0; SMILES O
Right side:
- N(4)-(alpha-D-Glc-(1->3)-alpha-D-Man-(1->2)-alpha-D-Man-(1->2)-alpha-D-Man-(1->3)-[alpha-D-Man-(1->2)-alpha-D-Man-(1->3)-[alpha-D-Man-(1->2)-alpha-D-Man-(1->6)]-alpha-D-Man-(1->6)]-beta-D-Man-(1->4)-beta-D-GlcNAc-(1->4)-beta-D-GlcNAc)-L-asparaginyl-[protein]: GENERIC:14357; reactive part N(4)-(alpha-D-Glc-(1->3)-alpha-D-Man-(1->2)-alpha-D-Man-(1->2)-alpha-D-Man-(1->3)-[alpha-D-Man-(1->2)-alpha-D-Man-(1->3)-[alpha-D-Man-(1->2)-alpha-D-Man-(1->6)]-alpha-D-Man-(1->6)]-beta-D-Man-(1->4)-beta-D-GlcNAc-(1->4)-beta-D-GlcNAc)-L-Asn residue (CHEBI:59080)
- beta-D-glucose [β-D-glucose]: CHEBI:15903; formula C6H12O6, charge 0; SMILES OC[C@H]1O[C@@H](O)[C@H](O)[C@@H](O)[C@@H]1O
Reaction SMILES (left to right): *N[C@@H](CC(=O)N[C@@H]1O[C@H](CO)[C@@H](O[C@@H]2O[C@H](CO)[C@@H](O[C@@H]3O[C@H](CO[C@H]4O[C@H](CO[C@H]5O[C@H](CO)[C@@H](O)[C@H](O)[C@@H]5O[C@H]5O[C@H](CO)[C@@H](O)[C@H](O)[C@@H]5O)[C@@H](O)[C@H](O[C@H]5O[C@H](CO)[C@@H](O)[C@H](O)[C@@H]5O[C@H]5O[C@H](CO)[C@@H](O)[C@H](O)[C@@H]5O)[C@@H]4O)[C@@H](O)[C@H](O[C@H]4O[C@H](CO)[C@@H](O)[C@H](O)[C@@H]4O[C@H]4O[C@H](CO)[C@@H](O)[C@H](O)[C@@H]4O[C@H]4O[C@H](CO)[C@@H](O)[C@H](O[C@H]5O[C@H](CO)[C@@H](O)[C@H](O[C@H]6O[C@H](CO)[C@@H](O)[C@H](O)[C@H]6O)[C@H]5O)[C@@H]4O)[C@@H]3O)[C@H](O)[C@H]2NC(C)=O)[C@H](O)[C@H]1NC(C)=O)C(*)=O.[H]O[H]>>*N[C@@H](CC(=O)N[C@@H]1O[C@H](CO)[C@@H](O[C@@H]2O[C@H](CO)[C@@H](O[C@@H]3O[C@H](CO[C@H]4O[C@H](CO[C@H]5O[C@H](CO)[C@@H](O)[C@H](O)[C@@H]5O[C@H]5O[C@H](CO)[C@@H](O)[C@H](O)[C@@H]5O)[C@@H](O)[C@H](O[C@H]5O[C@H](CO)[C@@H](O)[C@H](O)[C@@H]5O[C@H]5O[C@H](CO)[C@@H](O)[C@H](O)[C@@H]5O)[C@@H]4O)[C@@H](O)[C@H](O[C@H]4O[C@H](CO)[C@@H](O)[C@H](O)[C@@H]4O[C@H]4O[C@H](CO)[C@@H](O)[C@H](O)[C@@H]4O[C@H]4O[C@H](CO)[C@@H](O)[C@H](O[C@H]5O[C@H](CO)[C@@H](O)[C@H](O)[C@H]5O)[C@@H]4O)[C@@H]3O)[C@H](O)[C@H]2NC(C)=O)[C@H](O)[C@H]1NC(C)=O)C(*)=O.OC[C@H]1O[C@@H](O)[C@H](O)[C@@H](O)[C@@H]1O
Status: approved, chemically balanced.
Gene Ontology function: GO:0106407 Glc2Man9GlcNAc2 oligosaccharide glucosidase activity
Cross-references: MetaCyc RXN-18907; KEGG R05980

Enzymes curated in Swiss-Prot (8 proteins, 8 organisms):
- Homo sapiens (Human): GANAB, Neutral alpha-glucosidase AB (Q14697; experimental; PMID:10929008)
- Mus musculus (Mouse): Ganab, Neutral alpha-glucosidase AB (Q8BHN3; experimental; PMID:27462106)
- Schizosaccharomyces pombe (strain 972 / ATCC 24843) (Fission yeast): gls2, Glucosidase 2 subunit alpha (Q9US55; experimental; PMID:9774332, PMID:9813085)
- Dictyostelium discoideum (Social amoeba): modA, Neutral alpha-glucosidase AB (Q94502)
- Macaca fascicularis (Crab-eating macaque) (Cynomolgus monkey): GANAB, Neutral alpha-glucosidase AB (Q4R4N7; by similarity)
- Oryza sativa subsp. japonica (Rice): Os03g0216600, Probable glucan 1,3-alpha-glucosidase (B9F676; by similarity)
- Saccharomyces cerevisiae (strain ATCC 204508 / S288c) (Baker's yeast): ROT2, Glucosidase 2 subunit alpha (P38138; curator inference; PMID:16373354, PMID:8910335)
- Sus scrofa (Pig): GANAB, Neutral alpha-glucosidase AB (P79403; by similarity)

Literature: PMID:11162524, PMID:17933909, PMID:16373354, PMID:8910335
